Srsf6 (MGI:MGI:1915246)
Organism: Mus musculus
Type: Gene Ontology causal activity model

Annotated activities:
- Srsf6 acts causally upstream of or within positive regulation of epithelial cell proliferation involved in lung morphogenesis [sequence orthology: PMID 23132731]
- Srsf6 acts causally upstream of or within regulation of alternative mRNA splicing, via spliceosome [sequence orthology: PMID 23132731]